Pathway figure: p120RasGAP Is a Mediator of Rho Pathway Activation and Tumorigenicity in the DLD1 Colorectal Cancer Cell Line
Paper: p120RasGAP Is a Mediator of Rho Pathway Activation and Tumorigenicity in the DLD1 Colorectal Cancer Cell Line. Shawna L. Organ, et al. PLoS One. 2014;9(1):e86103. PMC3897622, Figure 6
Candidate Homo sapiens genes, from OCR of the figure and alias matching: RHO, ARHGAP1, KRAS, YES1, MET

Caption: In DLD1 cells, active KRAS stabilizes RasGAP expression, which in turn binds to and stabilizes RhoGAP phosphorylation. This complex then activates Rho pathway activation, either by sequestration of RhoGAP away from Rho, or by increasing Rho turnover. In DKO4 cells, RasGAP is not expressed, due in part to a truncating mutation and in part to lack of expression downstream of active KRAS. In this situation, RhoGAP is not phosphorylated, and so Rho pathway phenotypes are inactive. When RasGAP is overexpressed in DKO4, RhoGAP is once again phosphorylated and Rho pathway is active- however, lack of stabilization and/or contributing signaling pathways from active RAS means that tumorigenicity does not attain the same level as DLD1. The bottom of the figure summarizes the main characteristics of RhoGAP and RasGAP in these cell lines.
